Reaction: O2 + 2,3-Dihydroxy-4'-chlorobiphenyl <-> 2-Hydroxy-6-oxo-6-(4'-chlorophenyl)-hexa-2,4-dienoate (SABIO-RK)